# Kanamycin
KEGG compound C00304

Properties
- Formula: C18H33N3O10(R1)(R2)

Classification
- Compounds with biological roles > Antibiotics > Aminoglycosides > 2-Deoxystreptamines
- Anatomical Therapeutic Chemical (ATC) classification > A ALIMENTARY TRACT AND METABOLISM > A07 ANTIDIARRHEALS, INTESTINAL ANTIINFLAMMATORY/ANTIINFECTIVE AGENTS > A07A INTESTINAL ANTIINFECTIVES > A07AA Antibiotics > A07AA08 Kanamycin
- Anatomical Therapeutic Chemical (ATC) classification > J ANTIINFECTIVES FOR SYSTEMIC USE > J01 ANTIBACTERIALS FOR SYSTEMIC USE > J01G AMINOGLYCOSIDE ANTIBACTERIALS > J01GB Other aminoglycosides > J01GB04 Kanamycin
- Anatomical Therapeutic Chemical (ATC) classification > S SENSORY ORGANS > S01 OPHTHALMOLOGICALS > S01A ANTIINFECTIVES > S01AA Antibiotics > S01AA24 Kanamycin
- Drug groups > Antibacterial > DG01447  Aminoglycoside antibiotic > DG00085  Kanamycin
- Drug groups > Antibacterial > DG01966  Antitubercular > DG00085  Kanamycin

Comment
- Comprised of three components, Kanamycin A, the major component (usually designated as Kanamycin), Kanamycin B and Kanamycin C.
- ATC code: A07AA08 J01GB04 S01AA24
- Drug group: DG00085

Cross-references
- CAS: 8063-07-8
- PubChem: 3598
